One subsystem of OptFlux repository model iAbaylyiV4, a genome-scale metabolic model of Acinetobacter baylyi ADP1: 10 reactions and 10 genes.
The model file names no subsystems; reactions are grouped by the subsystem or pathway that their identifiers have in BiGG, VMH, KEGG or MetaCyc, so a group may be only a fragment of its pathway.

1. udp-n-acetylglucosamine 1-carboxyvinyltransferase
   udp-n-acetyl-d-glucosamine + phosphoenolpyruvate => phosphate + udp-n-acetyl-3-(1-carboxyvinyl)-d-glucosamine  (cytosol)
   Genes: murA [ACIAD0660]

2. udp-n-acetylmuramate dehydrogenase
   udp-n-acetyl-3-(1-carboxyvinyl)-d-glucosamine + nadph <=> udp-n-acetylmuramate + nadp  (cytosol)
   Genes: murB [ACIAD1945]

3. udp-n-acetylmuramate--alanine ligase
   udp-n-acetylmuramate + l-alanine + atp => phosphate + adp + udp-n-acetylmuramoyl-l-alanine  (cytosol)
   Genes: murC [ACIAD3516]

4. udp-n-acetylmuramoylalanine--d-glutamate ligase
   d-glutamate + atp + udp-n-acetylmuramoyl-l-alanine => phosphate + udp-n-acetylmuramoyl-l-alanyl-d-glutamate + adp  (cytosol)
   Genes: murD [ACIAD0270]

5. udp-n-acetylmuramoylalanyl-d-glutamate--2,6-diaminopimelate ligase
   meso-diaminopimelate + udp-n-acetylmuramoyl-l-alanyl-d-glutamate + atp => phosphate + udp-n-acetylmuramoyl-l-alanyl-d-glutamyl-meso-2,6-diaminoheptanedioate + adp  (cytosol)
   Genes: ACIAD_RS15220 [ACIAD3365]

6. udp-n-acetylmuramoylalanyl-d-glutamyl-2,6-diaminopimelate--d-alanyl- d-alanine ligase
   d-alanyl-d-alanine + udp-n-acetylmuramoyl-l-alanyl-d-glutamyl-meso-2,6-diaminoheptanedioate + atp => phosphate + udp-n-acetylmuramoyl-l-alanyl-d-glutamyl-meso-2,6-diaminoheptanedioate- d-alanyl-d-alanine + adp  (cytosol)
   Genes: ACIAD_RS15215 [ACIAD3364]

7. phospho-n-acetylmuramoyl-pentapeptide transferase
   undecaprenyl phosphate + udp-n-acetylmuramoyl-l-alanyl-d-glutamyl-meso-2,6-diaminoheptanedioate- d-alanyl-d-alanine => ump + n-acetylmuramoyl-l-alanyl-d-glutamyl-meso-2,6-diaminoheptane- d-alanyl-d-alanine-diphosphoundecaprenol  (cytosol)
   Genes: mraY [ACIAD3363]

8. udp-n-acetylglucosamine:n-acetylmuramyl-(pentapeptide) pyrophosphoryl-undecaprenol n-acetylglucosamine transferase
   udp-n-acetyl-d-glucosamine + n-acetylmuramoyl-l-alanyl-d-glutamyl-meso-2,6-diaminoheptane- d-alanyl-d-alanine-diphosphoundecaprenol => udp + undecaprenyl-pyrophosphoryl-murnac-(pentapeptide)-n-acetylglucosamine  (cytosol)
   Genes: murG [ACIAD3517]

9. d-alanine--d-alanine ligase
   2 d-alanine + atp <=> phosphate + d-alanyl-d-alanine + adp  (cytosol)
   Genes: ACIAD_RS15895 [ACIAD3515]

10. glutamate racemase
   l-glutamate <=> d-glutamate  (cytosol)
   Genes: murI [ACIAD3257]

Genes: ACIAD_RS15220, murA, murB, murC, ACIAD_RS15215, murG, mraY, ACIAD_RS15895, murD, murI

Subsystem: peptidoglycan biosynthesis I (meso-diaminopimelate containing)